L-leucine biosynthesis in Acidobacterium capsulatum (strain ATCC 51196 / DSM 11244 / BCRC 80197 / JCM 7670 / NBRC 15755 / NCIMB 13165 / 161)

Class: Amino-acid biosynthesis

Sub-pathway: L-leucine from 3-methyl-2-oxobutanoate
Step 2 of 4: 3-isopropylmalate dehydratase large subunit, gene leuC (ACP_3469), UniProt C1F700, EC 4.2.1.33
  (2R,3S)-3-isopropylmalate = (2S)-2-isopropylmalate [RHEA:32287]
  Cofactors: [4Fe-4S] cluster
  Evidence for the pathway: by sequence model
Step 2 of 4: 3-isopropylmalate dehydratase small subunit, gene leuD (ACP_3468), UniProt C1F6Z9, EC 4.2.1.33
  (2R,3S)-3-isopropylmalate = (2S)-2-isopropylmalate [RHEA:32287]
  Function: Catalyzes the isomerization between 2-isopropylmalate and 3-isopropylmalate, via the formation of 2-isopropylmaleate.
  Evidence for the pathway: by sequence model
